Hspa1a: innate immunity interactions
Curated in InnateDB. Organism: Mus musculus.

- Hsf1 physically associates with Hspa1a promoter (physical association; Hspa1a DNA). chromatin immunoprecipitation assay, neuron, hippocampus, PMID 24849358